Left side:
- N(6)-((3R)-3,6-diaminohexanoyl)-L-lysyl-[protein]: GENERIC:20131; reactive part N(6)-((3R)-3,6-diaminohexanoyl)-L-lysine residue (CHEBI:156053)
- NADPH [NADPH(4−)]: CHEBI:57783; formula C21H26N7O17P3, charge -4; SMILES NC(=O)C1=CN([C@@H]2O[C@H](COP(=O)([O-])OP(=O)([O-])OC[C@H]3O[C@@H](n4cnc5c(N)ncnc54)[C@H](OP(=O)([O-])[O-])[C@@H]3O)[C@@H](O)[C@H]2O)C=CC1
- O2 [dioxygen]: CHEBI:15379; formula O2, charge 0; SMILES O=O
- H(+) [hydron]: CHEBI:15378; formula H, charge 1; SMILES [H+]
Right side:
- N(6)-((3R)-3,6-diaminohexanoyl)-5-hydroxy-L-lysyl-[protein]: GENERIC:20132; reactive part N(6)-((3R)-3,6-diaminohexanoyl)-5-hydroxy-L-lysine residue (CHEBI:156054)
- NADP(+) [NADP(3−)]: CHEBI:58349; formula C21H25N7O17P3, charge -3; SMILES NC(=O)c1ccc[n+]([C@@H]2O[C@H](COP(=O)([O-])OP(=O)([O-])OC[C@H]3O[C@@H](n4cnc5c(N)ncnc54)[C@H](OP(=O)([O-])[O-])[C@@H]3O)[C@@H](O)[C@H]2O)c1
- H2O [water]: CHEBI:15377; formula H2O, charge 0; SMILES O
Reaction SMILES (left to right): *N[C@@H](CCCCNC(=O)C[C@H]([NH3+])CCC[NH3+])C(*)=O.NC(=O)C1=CN([C@@H]2O[C@H](COP(=O)([O-])OP(=O)([O-])OC[C@H]3O[C@@H](N4C=NC5=C4N=CN=C5N)[C@H](OP(=O)([O-])[O-])[C@@H]3O)[C@@H](O)[C@H]2O)C=CC1.O=O.[H+]>>*N[C@@H](CCC(O)CNC(=O)C[C@H]([NH3+])CCC[NH3+])C(*)=O.NC(=O)C1=CC=C[N+]([C@@H]2O[C@H](COP(=O)([O-])OP(=O)([O-])OC[C@H]3O[C@@H](N4C=NC5=C4N=CN=C5N)[C@H](OP(=O)([O-])[O-])[C@@H]3O)[C@@H](O)[C@H]2O)=C1.[H]O[H]
Status: approved, chemically balanced.

Enzymes curated in Swiss-Prot (2 proteins, 2 organisms):
- Escherichia coli (strain K12): epmC, Elongation factor P lysine hydroxylase (P76938; physiological direction left-to-right; experimental; PMID:22706199)
- Haemophilus influenzae (strain ATCC 51907 / DSM 11121 / KW20 / Rd): epmC, Elongation factor P lysine hydroxylase (P44255; physiological direction left-to-right; by similarity)

Literature: PMID:22706199

These participants make up RHEA:83439: N(6)-((3R)-3,6-diaminohexanoyl)-L-lysyl-[protein] + NADPH + O2 + H(+) = N(6)-((3R)-3,6-diaminohexanoyl)-5-hydroxy-L-lysyl-[protein] + NADP(+) + H2O
Cross-references: EcoCyc RXN0-7000; MetaCyc RXN0-7000
